Organism: Arabidopsis thaliana
Source: AraCyc PMN 17

Reaction steps:
1. ATP + D-myo-inositol 1,3,4,5,6-pentakisphosphate => ADP + phytate + H+ (EC 2.7.1.158)
   enzyme: inositol-pentakisphosphate 2-kinase, encoded by AT1G58643, AT1G22100, AT1G59312, AT1G58936, AT1G59171
   enzyme: polyphosphate 2-kinase, encoded by IPK1 (AT5G42810); evidence: PMID 16107538. Note: The Arabidopsis thaliana gene IPK1 encodes a protein with inositol polyphosphate 2-kinase activity. AtIpk1 was recombinantly expressed in E.coli and purified to test its substrate specificity. In the Arabidopsis thaliana atipk1-1 mutants containing a T-DNA insertion in the IPK1 gene, seed phytate (InsP6) levels are reduced by 83% of that of wild-type Arabidopsis plants [PMID 16107538]. Interestingly, the levels of InsP6 precursors (InsP4 and InsP5) increased significantly leading to the production of a total amount of IPs similar to that of wild-type.
2. ATP + phytate => ADP + 1D-myo-inositol 1-pyrophosphate 2,3,4,5,6-pentakisphosphate (EC 2.7.4.24)
   enzyme: diphosphoinositol-pentakisphosphate 1-kinase, encoded by AT3G01310, AT5G15070
3. 1D-myo-inositol 1-pyrophosphate 2,3,4,5,6-pentakisphosphate + ATP => 1D-myo-inositol 1,5-bis(pyrophosphate) 2,3,4,6-tetrakisphosphate + ADP (EC 2.7.4.21, 2.7.4.24)
   enzyme: Inositol polyphosphate multikinase beta, encoded by IPK2β (AT5G61760); evidence: PMID 16107538, 12226109. Note: The Arabidopsis thaliana gene IPK2β encodes a protein with inositol polyphosphate 6-/3-/5-kinase activity. AtIpk2β's 6-/3-kinase activity is predominant, and this enzyme was shown to convert Ins(1,4,5)P3 to Ins(1,3,4,5,6)P5, predominantly via an Ins(1,4,5,6)P4 intermediate. This enzyme was also shown to display a novel 5-kinase activity towards Ins(1,3,4,6)P4 and Ins(1,2,3,4,6)P5 [PMID 12226109]. The protein was recombinantly expressed in E.coli and purified to test its substrate specificity. The enzyme was also shown to restore inositol polyphosphate production and the temperature-sensitive growth of ipk2Δ yeast mutant lacking but not that of yeast mutants ipk1Δ or kcs1Δ [PMID 12226109].
   enzyme: Inositol polyphosphate multikinase alpha, encoded by IPK2α (AT5G07370); evidence: PMID 16107538, 12226109. Note: The Arabidopsis thaliana gene IPK2α encodes a protein with inositol polyphosphate 6-/3-/5-kinase activity. AtIpk2α 6-/3-kinase activity is predominant, and this enzyme was shown to convert Ins(1,4,5)P3 to Ins(1,3,4,5,6)P5, predominantly via an Ins(1,4,5,6)P4 intermediate. This enzyme was also shown to display a novel 5-kinase activity towards Ins(1,3,4,6)P4 and Ins(1,2,3,4,6)P5 [PMID 12226109]. The protein was recombinantly expressed in E.coli and purified to test its substrate specificity. The enzyme was also shown to restore inositol polyphosphate production and the temperature-sensitive growth of ipk2Δ yeast mutant lacking but not that of yeast mutants ipk1Δ or kcs1Δ [PMID 12226109].
4. ATP + phytate => ADP + 1D-myoinositol 5-pyrophosphate 1,2,3,4,6-pentakisphosphate (EC 2.7.4.21)
   enzyme: Inositol polyphosphate multikinase beta, encoded by IPK2β (AT5G61760); evidence: PMID 16107538, 12226109. Note: The Arabidopsis thaliana gene IPK2β encodes a protein with inositol polyphosphate 6-/3-/5-kinase activity. AtIpk2β's 6-/3-kinase activity is predominant, and this enzyme was shown to convert Ins(1,4,5)P3 to Ins(1,3,4,5,6)P5, predominantly via an Ins(1,4,5,6)P4 intermediate. This enzyme was also shown to display a novel 5-kinase activity towards Ins(1,3,4,6)P4 and Ins(1,2,3,4,6)P5 [PMID 12226109]. The protein was recombinantly expressed in E.coli and purified to test its substrate specificity. The enzyme was also shown to restore inositol polyphosphate production and the temperature-sensitive growth of ipk2Δ yeast mutant lacking but not that of yeast mutants ipk1Δ or kcs1Δ [PMID 12226109].
   enzyme: Inositol polyphosphate multikinase alpha, encoded by IPK2α (AT5G07370); evidence: PMID 16107538, 12226109. Note: The Arabidopsis thaliana gene IPK2α encodes a protein with inositol polyphosphate 6-/3-/5-kinase activity. AtIpk2α 6-/3-kinase activity is predominant, and this enzyme was shown to convert Ins(1,4,5)P3 to Ins(1,3,4,5,6)P5, predominantly via an Ins(1,4,5,6)P4 intermediate. This enzyme was also shown to display a novel 5-kinase activity towards Ins(1,3,4,6)P4 and Ins(1,2,3,4,6)P5 [PMID 12226109]. The protein was recombinantly expressed in E.coli and purified to test its substrate specificity. The enzyme was also shown to restore inositol polyphosphate production and the temperature-sensitive growth of ipk2Δ yeast mutant lacking but not that of yeast mutants ipk1Δ or kcs1Δ [PMID 12226109].
   follows step 1
5. 1D-myoinositol 5-pyrophosphate 1,2,3,4,6-pentakisphosphate + ATP => 1D-myo-inositol 1,5-bis(pyrophosphate) 2,3,4,6-tetrakisphosphate + ADP (EC 2.7.4.24)
   enzyme: diphosphoinositol-pentakisphosphate 1-kinase, encoded by AT3G01310, AT5G15070
6. ATP + D-myo-inositol 1,3,4,5,6-pentakisphosphate => a diphospho-1D-myo-inositol tetrakisphosphate + ADP (EC 2.7.1)
   no enzyme is linked to this step in the database

Genes (10): AT1G58643, AT1G22100, AT1G59312, AT1G58936, IPK1, AT1G59171, AT3G01310, AT5G15070, IPK2BETA, IPK2a

This is the pathway inositol pyrophosphates biosynthesis

Identifier: PWY-6369
Pathway class: Cyclitol Biosynthesis
References: PMID 16429326, 12391334, 12828642, 13678580, 11851397, 19326391, 8343137, 18981179, 11226235

Summary:
Supporting evidence for this pathway in Arabidopsis thaliana col: Enzyme(s) that catalyzes one or more of the key reactions in this pathway were predicted in Arabidopsis thaliana col. Summary from MetaCyc: In the early 1990s, two groups working independently discovered a novel subgroup of the inositol phosphate signaling family in which diphosphate groups are added to D-myo-inositol 1,3,4,5,6-pentakisphosphate and phytate [PMID 8440693, 8382679], forming compounds that are now known as inositol pyrophosphates or diphosphoinositol polyphosphates [PMID 16429326]. These molecules have been reported to be involved in the regulation of vesicle trafficking [PMID 12391334], transcription [PMID 12828642], chemotaxis [PMID 13678580], telomere maintenance [PMID 15561716, 15665079], apoptosis [PMID 15533939, 11337497], and DNA repair [PMID 11851397], and to mediate environmental stress responses [PMID 11956213, 15316027, 15342793, 15936174]. The concentration of the molecules appear to be tightly regulated with an extremely rapid turnover [PMID 19326391]. By inhibiting the enzymes that remove the pyrophosphate groups (encoded by HS03602, HS10696, HS04604 and HS05381) it was possible to calculate that their cellular pools were normally turning over at least 10 times every 40 min [PMID 8343137]. The pathway that leads to the biosynthesis of inositol pyrophosphates has been illucidated. Two main classes of enzymes are involved in yeast and mammals: 5-kinases (encoded in mammals by HS10997, HS00942 and HS08619, and in yeast by KcsI) [PMID 10574768, 11502751] and 1/3 kinases (encoded in mammals by HS09822 and HS07278 and in yeast by Vip1) [PMID 17412958, 18981179]. All of these enzymes can phosphorylate phytate, generating either 1D-myoinositol 5-pyrophosphate 1,2,3,4,6-pentakisphosphate (in the case of IP6K) or a mixture of 1D-myo-inositol 1-pyrophosphate 2,3,4,5,6-pentakisphosphate and 1D-myo-inositol 3-diphosphate 1,2,4,5,6-pentakisphosphate (in the case of PPIP5K). These compounds, which contain a single pyrophosphate, are also known simply as InsP7. In addition, each enzyme class can continue to phosphorylate the product of the other enzyme class, resulting in a mixture of 1D-myo-inositol 1,5-bis(pyrophosphate) 2,3,4,6-tetrakisphosphate and 3,5-bisdiphosphoinositol-1D-myo-inositol 2,3,4,6-tetrakisphosphate, also known as InsP8 [PMID 18981179]. Another inositol pyrophosphate that is found in cells is a diphospho-1D-myo-inositol tetrakisphosphate, whose exact stereomeric structure has not been defined yet. This compound is synthesized from D-myo-inositol 1,3,4,5,6-pentakisphosphate by the three IP6K [PMID 10827188], as well as the inositol 1,3,4,6-tetrakisphosphate 5-kinase (HS07712) [PMID 11226235].
